an epoxylated acylceramide (cpd44941) in ModelSEED biochemistry

formula C44H82NO7R2, charge 0; SMILES *[C@@H](O)[C@H](CO)NC(=O)CCCCCCCCCCCCCCCCCCCCCC*OC(=O)CCCCCCC[C@H]1O[C@H]1/C=C/[C@H](O)CCCCC

MetaCyc Epoxylated-Acylceramides

Formed in:
- a (9R)-HPODE-acylceramide <=> an epoxylated acylceramide (rxn59589)
Consumed in:
- H2O + Protein-L-glutamine + an epoxylated acylceramide <=> NH3 + a [protein]-ultra-long-chain omega-hydroxyceramide-L-glutamine + (9R,10S,11E,13R)-9(10)-epoxy-13-hydroxyoctadec-11-enoate (rxn57570)